Relationship of the 13 differentially regulated pathways identified by GSEA
Genomic analysis of metabolic pathway gene expression in mice. Anatole Ghazalpour, et al. Genome Biol. 2005;6(7):R59-R59. PMC1175990, F2

Relationship of the 13 differentially regulated pathways identified by GSEA. Nine pathways were related via the tricarboxylic acid (TCA) cycle and three other pathways are linked through cholesterol metabolism. These pathways contain a total of 170 genes, some of which are present in multiple pathways.
